Compound: 4-Substituted phenylacetonitrile
KEGG compound C04116

## Properties
* Formula: C8H6NR

## Cross-references
* PubChem: 6805
* ChEBI: 1934
